Molecular Pathogenesis of Pulmonary Fibrosis, with Focus on Pathways Related to TGFB and the Ubiquitin-Proteasome Pathway
Molecular Pathogenesis of Pulmonary Fibrosis, with Focus on Pathways Related to TGF-β and the Ubiquitin-Proteasome Pathway. Naoki Inui, et al. Int J Mol Sci. 2021 Jun;22(11):6107. PMC8201174, F3

Possible modulators of fibrosis via regulating TGF-β signaling and cell proliferation. TGF-β signaling promotes induction of epithelial–mesenchymal transition (EMT) and expression of fibrosis-associated genes via TGF-β-Smad-dependent canonical pathway and non-Smad pathway. In the canonical pathway, TGF-β binds to and activates its receptor complex and promotes phosphorylation of Smad2/3. Then activated Smad2/3 forms a complex with Smad4 and the complex binds to the promoter regions of target genes associated with EMT and fibrosis. Inhibitory Smad such as Smad7 and Smad cofactors to regulate the TGF-β-Smad pathway. MiRNA such as miR-21 inhibits translation of Smad7 as a positive regulator of TGF-β signaling. Several lncRNAs participate in controlling TGF-β-mediated EMT and/or fibrosis. A lncRNA ELIT-1 which is induced by TGF-β-Smad pathway binds to Smad3 to facilitate recruitment to promoters of Smad target genes promoting EMT as a Smad cofactor. Moreover, several E3 ubiquitin ligases are involved in promotion in pulmonary fibrosis. Skp2 which promotes p27 degradation is involved in promotion of EMT and mesenchymal fibroblast proliferation. Fbw7 which participates in TPP1 degradation promotes alveolar epithelial stem cell senescence and pulmonary fibrosis. Abbreviations and details of each molecule are indicated in the text.

Automatic matches of the figure's words to Homo sapiens gene names (unchecked): BLM, NEDD4L, SMAD4, SMAD2, SMURF2, STUB1, NOX4, SKP2
Automatic matches of the figure's words to Mus musculus gene names (unchecked): Blm, Nedd4l, Smad4, Smad2, Smad7, Smurf2, Stub1, Nox4, Skp2
